Prkar1a (MGI:MGI:104878)
Organism: Mus musculus
Type: Gene Ontology causal activity model

Annotated activities:
- Prkar1a has cAMP-dependent protein kinase regulator activity [PMID 18316483]
- Prkar1a acts causally upstream of or within protein phosphorylation [PMID 7775586]
- Prkar1a acts causally upstream of or within heart development (results in development of heart) [PMID 18316483]
- Prkar1a acts causally upstream of or within animal organ morphogenesis [PMID 7775586]
- Prkar1a acts causally upstream of or within cell population proliferation (acts on population of mesenchymal cell) [PMID 7775586]
- Prkar1a acts causally upstream of or within mesoderm formation [PMID 12004056]
- Prkar1a acts causally upstream of or within sarcomere organization (occurs in heart) [PMID 18316483]
- Prkar1a acts causally upstream of or within cardiac muscle cell proliferation (occurs in heart; acts on population of cardiocyte) [PMID 18316483]
- Prkar1a acts causally upstream of or within negative regulation of protein kinase activity [PMID 18316483]
- Prkar1a has protein binding; input Spatc1l [PMID 30026308]
- Prkar1a has protein binding [PMID 12804576]
- Prkar1a has protein kinase A catalytic subunit binding; input Prkaca [PMID 30026308]
Other statements:
- Prkar1a (located in centrosome (part of spermatid)) [PMID 30026308]
- Prkar1a (located in cytoplasm) [PMID 1448119]
- Prkar1a (located in neuromuscular junction) [PMID 8794865]
- Prkar1a (located in sperm head-tail coupling apparatus) [PMID 30026308]